cyanazine
Chironomus tentans, Comparative Toxicogenomics Database, MeSH C007168

Interactions in context:
- [Chlorpyrifos co-treated with cyanazine co-treated with Atrazine] results in decreased activity of ACHE protein (PMID 11878473)
